MNXR205068: reaction in the MetaNetX namespace

Reaction: (6Z,9Z,12Z,15Z,18Z)-tetracosapentaenoyl-CoA (MNXM1103884) + H2O (WATER) = tetracosapentaenoic acid, n-6 (MNXM1560767) + H(+) (MNXM1) + CoA (MNXM727276)
Mass and charge balanced.
Compounds:
- (6Z,9Z,12Z,15Z,18Z)-tetracosapentaenoyl-CoA (MNXM1103884; chebi:74084), C45H68N7O17P3S, charge -4, SMILES CCCCC/C=C\C/C=C\C/C=C\C/C=C\C/C=C\CCCCC(=O)SCCNC(=O)CCNC(=O)[C@H](O)C(C)(C)COP(=O)([O-])OP(=O)([O-])OC[C@H]1O[C@@H](N2C=NC3=C2N=CN=C3N)[C@H](O)[C@@H]1OP(=O)([O-])[O-]
- H2O (WATER; mnx:WATER), H2O, charge 0, SMILES [H]O[H]
- tetracosapentaenoic acid, n-6 (MNXM1560767; vmhM:tetpent6), C24H37O2, charge -1, SMILES CCCCCC=CCC=CCC=CCC=CCC=CCCCCC(=O)[O-]
- H(+) (MNXM1; mnx:PROTON), H, charge 1, SMILES [H+]
- CoA (MNXM727276; chebi:57287), C21H32N7O16P3S, charge -4, SMILES CC(C)(COP(=O)([O-])OP(=O)([O-])OC[C@H]1O[C@@H](N2C=NC3=C2N=CN=C3N)[C@H](O)[C@@H]1OP(=O)([O-])[O-])[C@@H](O)C(=O)NCCC(=O)NCCS

The same reaction in each source database:
- VMH HMR_0422: Water + tetracosapentaenoyl coenzyme A, n-6 => h + Coenzyme A + tetracosapentaenoic acid, n-6
